acetyl methyl tetramethyl tetralin
Chrysemys picta, Comparative Toxicogenomics Database, MeSH C033116

Interactions in context:
- acetyl methyl tetramethyl tetralin inhibits the reaction [[6-fluorotestosterone co-treated with Norgestrel] binds to and results in increased activity of AR protein] (PMID 33049310)
- acetyl methyl tetramethyl tetralin binds to and results in decreased activity of THRA protein (PMID 33049310)
